Reaction: L-leucine + L-methionine + L-arginine = Methionyl-Arginyl-Leucine + 2 H2O
Mass and charge balanced.

The same reaction in each source database:
- BiGG: L-Arginine + L-Leucine + L-Methionine = 2 H2O H2O + Methionyl-Arginyl-Leucine

Names: Metabolism (Formation/Degradation) of MetArgLeu

Source identifiers: BiGG METARGLEUr
MetaNetX MNXR159585
